Transport, Peroxisomal in an organism that the file does not name
Subsystem of OptFlux repository model iLB1027, a genome-scale metabolic model of an organism that the file does not name. It holds 1 reaction and 1 gene.
The model file names no subsystems; reactions are grouped by the subsystem or pathway that their identifiers have in BiGG, VMH, KEGG or MetaCyc, so a group may be only a fragment of its pathway.

reaction | equation | compartment | EC | gene rule | PMID
ICITt_x: Isocitrate shuttle | Isocitrate [peroxisome] <=> Isocitrate [cytoplasm] | several | - | G_306974 | -